Organism: Arabidopsis thaliana
Source: AraCyc PMN 17

Steps:
1. 3-phospho-D-glycerate + ATP <=> 3-phospho-D-glyceroyl phosphate + ADP (EC 2.7.2.3)
   enzyme: phosphoglycerate kinase, encoded by AT3G12780, PGK (AT1G79550), AT1G56190
2. H+ + 3-phospho-D-glyceroyl phosphate + NADH <=> D-glyceraldehyde 3-phosphate + phosphate + NAD+ (EC 1.2.1.12)
   enzyme: glyceraldehyde-3-phosphate dehydrogenase (NAD(H)-dependent, encoded by GapB (AT1G42970.1). Note: It is unclear whether this enzyme is capable of functioning as a monomer. In higher plant chloroplasts, the GapB enzyme is part of an A2B2 heterotetramer (see AB-GADPH and AB-GADPH). Interestingly, the GapB protein is very similar to the GapA proteins in its N-terminal end, but, it has a C-terminal extension (CTE) with homology to a portion of the CP12 negative regulatory protein (see CP12-2). While CP12-2) makes the A4-GADPH complex redox-sensitive, the CTE of GapB makes the A2B2 complex redox-sensitive and subject to autoregulation. Both of these mechanisms help to reduce the NADPH-dependent activity of the enzyme complexes in the dark [PMID 17031544]. GapB has not yet been experimentally characterized in Arabidopsis, but its activity and participation in complexes has been inferred from other studies in the chloroplasts of higher plants [PMID 17031544].
   enzyme: glyceraldehyde-3-phosphate dehydrogenase (phosphorylating), encoded by GapC-1 (AT3G04120), AT1G13440
   enzyme: glyceraldehyde-3-phosphate dehydrogenase, encoded by GapCp-1 (AT1G79530), GapCp-2 (AT1G16300); located in plastid; evidence: PMID 19675149. Note: Glycolytic glyceraldehyde-3-phosphate dehydrogenase (GAPDH) catalyzes the conversion of glyceraldehyde-3-phosphate to 1,3-bisphosphoglycerate with concomitant reduction of NAD+ to NADH. Among the seven GAPDH genes in the Arabidopsis genome, two are plastidic, GAPCp1 (At1g79530) and GAPCp2 (At1g16300). In GAPCp1 and GAPCp2 double mutants, the NAD+-dependent GAPDH activity was reduced for about 25% in plastid-enriched fractions, when compared to controls. The double mutant plants had arrested root development, a phenotype could be reversed by serine supplementation in the growth medium. It suggests that the in vivo function of the plastidic GAPDH genes is to supply the 3-phosphoglycerate substrate to the phosphorylated pathway of serine biosynthesis in the plastid.
3. glycerone phosphate + D-glyceraldehyde 3-phosphate <=> β-D-fructofuranose 1,6-bisphosphate (EC 4.1.2.13)
   enzyme: fructose-bisphosphate aldolase, encoded by AT2G01140, AT2G36460, AT4G38970, AT4G26530, AT3G52930, AT5G03690, AT2G21330, AT4G26520
4. β-D-fructofuranose 1,6-bisphosphate + H2O => β-D-fructofuranose 6-phosphate + phosphate (EC 3.1.3.11)
   enzyme: fructose-bisphosphatase, encoded by AT5G64380, AT3G05170, AT1G08940
   enzyme: fructose 1,6-bisphosphatase, encoded by HCEF1 (AT3G54050); evidence: PMID 18811733, 1849642, 10581254. Note: Note: The information concerning this enzyme described below was determined using HCEF1 from Arabidopsis thaliana. However, there is no strong evidence that sequence of the HCEF1 protein from Arabidopsis thaliana is notably different from the protein sequence for Arabidopsis thaliana, therefore it seems likely the the proteins will behave in the same manner. HCEF1 is a chloroplastic fructose 1,6-bisphosphatase (FBPase)[PMID 15028209, 16207701, 15448173]. This enzyme likely plays a role in the Calvin-Benson-Bassham cycle in the stroma of the chloroplast [PMID 16207701, 15448173]. Although it is not predicted to have a direct role in cytosolic sucrose formation (which involves the cytosolic FBP), plants with reduced levels of HCEF1 have increased levels of sucrose. They also have net higher photosynthetic rates and higher cyclic electron flow [PMID 20081115, 15448173], in contrast to plants with reduced cytosolic FBP that exhibit a reduction in photosynthesis [PMID 18811733]. FBPase enzymes typically exist as homotetrameric complexes [PMID 1849642], but this has not yet been experiementally verified for HCEF1. In addition, these enzymes are typically subject to allosteric inhibition by β-D-fructose 2,6-bisphosphate and AMP. Although the cytosolic and chloroplastic versions of this protein are structurally quite similar, the chloroplastic isoforms typically have an extra loop of 20–30 amino acids that contains three cysteines that are required for the disulfide bridge that allows for light-mediated redox-based regulation of this enzyme [PMID 10581254].
   enzyme: fructose-1,6-bisphosphatase, encoded by FINS1 (AT1G43670); evidence: PMID 21253566, 10998187, 18811733, 1849642. Note: FINS1 is a fructose-1,6-bisphosphatase based on enzymatic assays performed on Arabidopsis thaliana col protoplasts overexpressing FINS1. Mutation of two conserved serine residues (S126A, S127A) abolishes the enzyme's catalytic activity. Unlike its chloroplastic counterpart cpFBP, FINS1 likely plays a role in sucrose cytosolic metabolism in the light [PMID 21253566]. Therefore, it is not surprising that fins1 mutants have reduced levels of sucrose and have elevated levels of starch during the day [PMID 10998187]. This enzyme, in addition to catalyzing the formation of D-fructose-6-phosphate, appears to play a role in fructose-mediated signaling that is independent of its enzymatic activity [PMID 21253566]. In addition, atcfbp-1 mutants have reduced photosynthetic rates [PMID 18811733]. Although FINS1 is expected to be cytosolic, a GFP-tagged version localizes to the cytoplasm and the nucleus. It is unclear whether its signaling function depends on its nuclear localization [PMID 21253566]. FBPase enzymes typically exist as homotetrameric complexes [PMID 1849642], but this has not yet been experiementally verified for FINS1. In addition, these enzymes are typically subject to allosteric inhibition by β-D-fructose 2,6-bisphosphate and AMP.
5. β-D-fructofuranose 6-phosphate <=> α-D-glucose 6-phosphate (EC 5.3.1.9)
   enzyme: glucose-6-phosphate isomerase, encoded by AT5G42740
   enzyme: phosphoglucose isomerase, encoded by PGI1 (AT4G24620); evidence: PMID 10806248. Note: An Arabidopsis mutant (pgi1-1) with a missense mutation of the PGI1 gene has a reduced plastidic phosphoglucose isomerase (PGI) activity representing only 6.5% of that of the wild-type [PMID 10806248]. The mutant is deficient in starch synthesis.
6. D-glucopyranose 6-phosphate <=> α-D-glucopyranose 1-phosphate (EC 5.4.2.2)
   enzyme: phosphoglucomutase, encoded by PGM (AT5G51820)
   enzyme: phosphoglucomutase (alpha-D-glucose-1,6-bisphosphate-dependent), encoded by AT5G17530, AT1G23190, AT1G70820, AT1G70730
7. α-D-glucopyranose 1-phosphate + UTP + H+ <=> UDP-α-D-glucose + pyrophosphate (EC 2.7.7.64, 2.7.7.9)
   enzyme: UTP:glucose-1-phosphate uridylyltransferase, encoded by AT5G52560; evidence: PMID 16757173, 19509290. Note: USP is a UDP-sugar pyrophosphorylase with a broad substrate specificity [PMID 16757173, 17341835]. Therefore it is likely to participate in several related nucleotide sugar salvage pathways. It may also contribute to the de novo biosynthesis of UDP-GlcA via the UDP-α-D-glucuronate biosynthesis (from myo-inositol) pathway [PMID 16757173]. In one study, it was shown to have a preference for α-D-glucuronate 1-phosphate in the forward direction and UDP-α-D-glucuronate in the reverse direction in vitro. The enzyme also had a strict preference for UTP as a nucleotide donor and required Mn2+ or Mg2+ but did not function with Ca2+ [PMID 16757173]. There is some disagreement about whether the enzyme acts on β-L-arabinose 1-phosphate and α-D-xylose 1-phosphate at physiologically relevant levels [PMID 16757173, 17341835]. There was also no direct characterization of the ability of USP to act on α-D-galacturonate 1-phosphate (GalA-1-P), however, if purified recombinant USP is added to a reaction mixture containing the products of GalAK, including GalA-1-P, then UDP-α-D-galacturonate is formed [PMID 19509290]. Expression analysis indicates that USP transcripts are present in Arabidopsis seedlings, rosettes, and inflorescences and UDP-glucuronate pyrophosphorylase activity can also be detected in these organs and tissues although it cannot be conclusively attributed to USP [PMID 16757173].
   enzyme: ADP:glucose-1-phosphate adenylyltransferase, encoded by AT5G18200; evidence: PMID 16519510
   enzyme: glucose-1-phosphate uridylyltransferase, encoded by AT2G35020; evidence: PMID 20557289. Note: UDP-N-acetylglucosamine (UDP-GlcNAc) is an essential precursor for glycoprotein and glycolipid biosynthesis in plants and it can also serve as a regulatory modification on signaling proteins. This enzyme, GlcNAc1pUT2, is capable of synthesizing UDP-N-acetyl-α-D-glucosamine (UDP-GlcNAc) from UTP and N-acetyl-α-D-glucosamine 1-phosphate in vitro [PMID 20557289]. It can also catalyze the reverse reaction using UDP-GlcNAc and the less common 4-epimer, UDP-N-acetyl-D-galactosamine (UDP-GalNAc) [PMID 20557289]. In addition, unlike the related protein GlcNAc1pUT1, this enzyme can also act on α-D-glucopyranose 1-phosphate.
   enzyme: UTP-monosaccharide-1-phosphate uridylyltransferase, encoded by AT3G56040, AT5G17310
8. UDP-α-D-glucose + β-D-fructofuranose 6-phosphate => sucrose 6F-phosphate + UDP + H+ (EC 2.4.1.14)
   enzyme: sucrose-phosphate synthase, encoded by SPSC (AT4G10120), AT1G04920, AT5G11110
   enzyme: sucrose-phosphate synthase, encoded by SPSA1 (AT5G20280); located in cytosol
   follows step 4
9. sucrose 6F-phosphate + H2O => sucrose + phosphate (EC 3.1.3.24)
   enzyme: sucrose-phosphate phosphatase, encoded by AT1G51420, AT3G54270, AT2G35840, AT3G52340

Genes (44): PGK1, PGK, AT1G56190, GAPB, GAPC1, GAPC2, GAPCP-1, GAPCP-2, PDE345, FBA6, FBA2, FBA5, FBA8, FBA4, FBA1, FBA7, AT5G64380, HCEF1, FBP, AT3G05170, AT1G08940, AT5G42740, PGI1, PGM, AT5G17530, PGM3, AT1G70820, PGM2, USP, AT5G18200, GlcNAc1pUT2, UGP3, UGP2, ATSPS4F, SPS3F, SPS1F, SPS2F, SPP1, AT3G54270, AT2G35840, SPP2, GAPA, GAPA-2, CP12-2

Pathway name: sucrose biosynthesis I (from photosynthesis)

Identifier: SUCSYN-PWY
Pathway class: Sucrose Biosynthesis
Sub-pathways: UDP-α-D-glucose biosynthesis
Linked pathways: glycerone phosphate -> Calvin-Benson-Bassham cycle; 3-phospho-D-glycerate -> Calvin-Benson-Bassham cycle
